EC 3.4.11.18: methionyl aminopeptidase (BRENDA) (part 9 of 13)
Reaction: release of N-terminal amino acids, preferentially methionine, from peptides and arylamides

Protein in Mycobacterium tuberculosis: map (P9WK19) [Addlagatta 2005b, Reddi 2014, Reddi 2016]; studied in [Bingel-Erlenmeyer 2008, Chai 2009a, Kanudia 2011, Lu 2011, John 2016]; two isozymes MtMetAP1a and MtMetAP1c [Lu 2010a]; strains H37Ra and H37Rv, two isozymes MtMetAP1a and MtMetAP1c encoded by genes Rv0734 and Rv2861c [Zhang 2009]; map (P9WK19) (isozyme MetAP1c encoded by gene mapB) [Lu 2010b]; map (P9WK19), map-1 (P9WK21) [Narayanan 2012]
Substrates and products in Mycobacterium tuberculosis: L-methionine-4-methylcoumarin-7-amide + H2O -> L-methionine + 7-amino-4-methylcoumarin (fluorogenic substrate) [Lu 2010a]; MetAP carries out the cotranslational N-terminal methionine excision [Lu 2010a]; Met-Ala-Pro-Thr + H2O -> Met + Ala-Pro-Thr [Zhang 2009]; Met-Ala-Ser + H2O -> Met + Ala-Ser [Zhang 2009]; Met-Gly-Gly + H2O -> Met + Gly-Gly [Zhang 2009]; Met-Gly-Met-Met + H2O -> Met + Gly-Met-Met [Zhang 2009]; Met-Leu-Phe + H2O -> Met + Leu-Phe [Zhang 2009]; Met-Phe-Gly + H2O -> Met + Phe-Gly [Zhang 2009]; Met-Pro-Gly-Gly + H2O -> Met + Pro-Gly-Gly [Zhang 2009]; isozyme substrate specificity, overview [Zhang 2009]; L-methionyl 4-methylcoumarin-7-amide + H2O -> L-methionine + 7-amino-4-methylcoumarin (fluorogenic substrate) [Lu 2010b]; Met-Ala-Ser + H2O -> L-methionine + Ala-Ser [Kanudia 2011]; Met-Gly-Met-Met + H2O -> L-methionine + Gly-Met-Met [Kanudia 2011]; L-methionine-7-amido-4-methylcoumarin + H2O -> L-methionine + 7-amino-4-methylcoumarin [Lu 2011]; L-methionyl-7-amido-4-methylcoumarin + H2O -> L-methionine + 7-amino-4-methylcoumarin [Lu 2011]; L-Met 4-nitroanilide + H2O -> L-Met + 4-nitroaniline [Narayanan 2012, Reddi 2016]
Metals and ions in Mycobacterium tuberculosis: Co2+ (determination of metal affinity to the active site of the metalloenzyme by onlinear curve fitting of metal titration curves using the multiple independent binding sites, MIBS, model, overview) [Chai 2009a]; Co2+ (activates, tight binding to the enzyme) [Lu 2010a]; Fe2+ (activates, tight binding to the enzyme) [Lu 2010a]; poor activation by Mn2+ [Lu 2010a]; Ni2+ (most efficient activator, tight binding to the enzyme) [Lu 2010a]; Co2+ (activates best) [Zhang 2009]; Mg2+ (activates slightly) [Zhang 2009]; Mn2+ (activates slightly) [Zhang 2009]; Co2+ (activates) [Lu 2010b]; Fe2+ (activates) [Lu 2010b]; Mn2+ (activates) [Lu 2010b]; MetAP is one of the dinuclear metallohydrolases. MetAP1c requires divalent cations for activity. Co2+ and Fe2+ show the tightest binding, while Ni2+ is the most efficient cofactor for the catalysis. Metal binding kinetics, overview [Lu 2010b]; Ni2+ (activates) [Lu 2010b]; Co2+ [Lu 2011]; Fe2+ [Lu 2011]; Mn2+ [Lu 2011]; Ni2+ [Lu 2011]; Co2+ (and Ni2+, best activators. Highest activity at 0.1 mM) [Narayanan 2012]; Co2+ (may substitute for Ni2+. Highest activity at 0.04 mM) [Narayanan 2012]; Mn2+ (may substitute for Co2+ or Ni2+, highest activity at 0.4 mM) [Narayanan 2012]; Ni2+ (and Co2+, best activators. Highest activity at 0.1 mM) [Narayanan 2012]; Ni2+ (best activator. Highest activity at 0.1 mM) [Narayanan 2012]
Inhibitors (-) in Mycobacterium tuberculosis: 3-[(4-fluorobenzyl)sulfanyl]-4H-1,2,4-triazole [Lu 2010a, Lu 2010b]; 4-(2-methyl-1,3-thiazol-4-yl)benzene-1,2-diol [Lu 2010a]; 4-(3-methylthiophen-2-yl)benzene-1,2-diol [Lu 2010a]; 5-(2,5-dichlorophenyl)furan-2-carboxylic acid [Lu 2010a]; 5-(2-chlorophenyl)furan-2-carboxylic acid [Lu 2010a]; 5-[(2,4-dichlorobenzyl)sulfanyl]-4H-1,2,4-triazol-3-amine [Lu 2010a, Lu 2010b]; 5-[(4-fluorobenzyl)sulfanyl]-4H-1,2,4-triazol-3-amine [Lu 2010a, Lu 2010b]; 5-[(4-methylbenzyl)sulfanyl]-4H-1,2,4-triazol-3-amine [Lu 2010a, Lu 2010b]; a set of inhibitors displayed completely different inhibitory profiles on the two mycobacterial MetAPs in both potency and metalloform selectivity [Lu 2010a]; Ca2+ (slight inhibition) [Zhang 2009]; Cu2+ [Zhang 2009]; Fe2+ [Zhang 2009]; Ni2+ [Zhang 2009]; Zn2+ (slight inhibition) [Zhang 2009]; identification of inhibitors with high selectivity toward the Fe(II)-form, the Mn(II)-form, or the Co(II) and Ni(II) forms of the enzyme, respectively, overview. Binding structure of inhibitors in the active site of isozyme MetAP1c, overview [Lu 2010b]; amastatin [Kanudia 2011]; EDTA [Kanudia 2011]; (2R,3R,4S,5R,E)-3,4,5-trihydroxy-N-[(1-isobutyrylpiperidin-3-yl)-methyl]-2-methoxy-8,8-dimethylnon-6-enamide [Lu 2011]; (2R,3R,4S,5R,E)-3,4,5-trihydroxy-N-[2-(mesityloxy)ethyl]-2-methoxy-8,8-dimethylnon-6-enamide [Lu 2011]; (2R,3R,4S,5R,E)-N-(2,3-dihydro-1H-inden-2-yl)-3,4,5-trihydroxy-2-methoxy-8,8-dimethylnon-6-enamide [Lu 2011]; (2R,3R,4S,5R,E)-N-(2-amino-2-oxoethyl)-3,4,5-trihydroxy-2-methoxy-8,8-dimethylnon-6-enamide [Lu 2011]; (2R,3R,4S,5R,E)-N-[3-(4-fluorophenyl)-3-(furan-2-yl)propyl]-3,4,5-trihydroxy-2-methoxy-8,8-dimethylnon-6-enamide [Lu 2011]; (2R,3R,4S,5R,E)-N-[3-(furan-2-yl)-3-phenylpropyl]-3,4,5-trihydroxy-2-methoxy-8,8-dimethylnon-6-enamide [Lu 2011]; (2R,3R,4S,5R,E)-N-[[1-(cyclopropanecarbonyl)piperidin-3-yl]methyl]-3,4,5-trihydroxy-2-methoxy-8,8-dimethylnon-6-enamide [Lu 2011]; 2-hydroxyethyl disulfide (inhibition is through covalent modifiction of residue C105) [Reddi 2014]; 5,5'-dithiobis(2-nitrobenzoic acid) (inhibition is through covalent modifiction of residue C105) [Reddi 2014]; N-ethylmaleimide (1 mM, 90% inhibition. Inhibition is through covalent modifiction of residue C105) [Reddi 2014]; actinonin (0.01 mM, 40% loss of activity; 0.01 mM, 70% loss of activity) [Narayanan 2012]; bestatin (0.01 mM, 25% loss of activity; 0.01 mM, 50% loss of activity) [Narayanan 2012]; methionine (feedback inhibition. 70% inhibition at 0.1 mM) [Narayanan 2012]
Inhibitors (-) in Mycobacterium tuberculosis: 2-hydroxy-1-naphthaldehyde isonicotinoyl hydrazone (inhibitor of HIV-1 replication and transcription, and potent and selective inhibitor of isoforms MetAP1a and MetAP1c. The inhibitor is active against replicating and aged non-growing Micobacterium tuberculosis at low micromolar concentrations) [John 2016]
IC50 in Mycobacterium tuberculosis: 0.000031-0.0007 mM for 4-(2-methyl-1,3-thiazol-4-yl)benzene-1,2-diol (recombinant isozyme MetAP1a in presence of different divalent metal ions, overview) [Lu 2010a]; 0.00007-0.0023 mM for 4-(3-methylthiophen-2-yl)benzene-1,2-diol (recombinant isozyme MetAP1a in presence of different divalent metal ions, overview) [Lu 2010a]; 0.02-0.25 mM for 5-(2-chlorophenyl)furan-2-carboxylic acid (recombinant isozyme MetAP1a in presence of different divalent metal ions, overview) [Lu 2010a]; 0.205-0.25 mM for 5-[(2,4-dichlorobenzyl)sulfanyl]-4H-1,2,4-triazol-3-amine (and above, recombinant isozyme MetAP1a in presence of different divalent metal ions, overview) [Lu 2010a]; 0.25 mM for 5-(2,5-dichlorophenyl)furan-2-carboxylic acid (above, recombinant isozyme MetAP1a in presence of different divalent metal ions, overview) [Lu 2010a]; 0.25 mM for 5-[(4-fluorobenzyl)sulfanyl]-4H-1,2,4-triazol-3-amine (above, recombinant isozyme MetAP1a in presence of different divalent metal ions, overview) [Lu 2010a]; 0.25 mM for 5-[(4-methylbenzyl)sulfanyl]-4H-1,2,4-triazol-3-amine (above, recombinant isozyme MetAP1a in presence of different divalent metal ions, overview) [Lu 2010a]; 0.25 mM for 3-[(4-fluorobenzyl)sulfanyl]-4H-1,2,4-triazole (above, recombinant isozyme MetAP1a in presence of different divalent metal ions, overview) [Lu 2010a]; 0.00024 mM for 5-[(2,4-dichlorobenzyl)sulfanyl]-4H-1,2,4-triazol-3-amine (pH 7.5, 37°C, with Ni2+) [Lu 2010b]; 0.00026 mM for 5-[(2,4-dichlorobenzyl)sulfanyl]-4H-1,2,4-triazol-3-amine (pH 7.5, 37°C, with Co2+) [Lu 2010b]; 0.00058 mM for 3-[(4-fluorobenzyl)sulfanyl]-4H-1,2,4-triazole (pH 7.5, 37°C, with Ni2+) [Lu 2010b]; 0.0013 mM for 5-[(4-fluorobenzyl)sulfanyl]-4H-1,2,4-triazol-3-amine (pH 7.5, 37°C, with Ni2+) [Lu 2010b]; 0.002 mM for 3-[(4-fluorobenzyl)sulfanyl]-4H-1,2,4-triazole (pH 7.5, 37°C, with Co2+) [Lu 2010b]; 0.002 mM for 5-[(2,4-dichlorobenzyl)sulfanyl]-4H-1,2,4-triazol-3-amine (pH 7.5, 37°C, with Mn2+) [Lu 2010b]; 0.0025 mM for 5-[(4-fluorobenzyl)sulfanyl]-4H-1,2,4-triazol-3-amine (pH 7.5, 37°C, with Ni2+) [Lu 2010b]; 0.0002 mM for (2R,3R,4S,5R,E)-N-[3-(4-fluorophenyl)-3-(furan-2-yl)propyl]-3,4,5-trihydroxy-2-methoxy-8,8-dimethylnon-6-enamide (apoenyme activated by Mn2+, pH 7.5, 22°C) [Lu 2011]; 0.0004 mM for (2R,3R,4S,5R,E)-N-[3-(furan-2-yl)-3-phenylpropyl]-3,4,5-trihydroxy-2-methoxy-8,8-dimethylnon-6-enamide (apoenyme activated by Mn2+, pH 7.5, 22°C) [Lu 2011]; 0.00054 mM for (2R,3R,4S,5R,E)-3,4,5-trihydroxy-N-[2-(mesityloxy)ethyl]-2-methoxy-8,8-dimethylnon-6-enamide (apoenyme activated by Mn2+, pH 7.5, 22°C) [Lu 2011]
IC50 in Mycobacterium tuberculosis: 0.00062 mM for (2R,3R,4S,5R,E)-N-(2-amino-2-oxoethyl)-3,4,5-trihydroxy-2-methoxy-8,8-dimethylnon-6-enamide (apoenyme activated by Mn2+, pH 7.5, 22°C) [Lu 2011]; 0.00076 mM for (2R,3R,4S,5R,E)-N-(2,3-dihydro-1H-inden-2-yl)-3,4,5-trihydroxy-2-methoxy-8,8-dimethylnon-6-enamide (apoenyme activated by Mn2+, pH 7.5, 22°C) [Lu 2011]; 0.00096 mM for (2R,3R,4S,5R,E)-N-[[1-(cyclopropanecarbonyl)piperidin-3-yl]methyl]-3,4,5-trihydroxy-2-methoxy-8,8-dimethylnon-6-enamide (apoenyme activated by Mn2+, pH 7.5, 22°C) [Lu 2011]; 0.0013 mM for (2R,3R,4S,5R,E)-3,4,5-trihydroxy-N-[(1-isobutyrylpiperidin-3-yl)-methyl]-2-methoxy-8,8-dimethylnon-6-enamide (apoenyme activated by Mn2+, pH 7.5, 22°C) [Lu 2011]; 0.0037 mM for (2R,3R,4S,5R,E)-N-(2-amino-2-oxoethyl)-3,4,5-trihydroxy-2-methoxy-8,8-dimethylnon-6-enamide (apoenyme activated by Fe2+, pH 7.5, 22°C) [Lu 2011]; 0.0042 mM for (2R,3R,4S,5R,E)-3,4,5-trihydroxy-N-[2-(mesityloxy)ethyl]-2-methoxy-8,8-dimethylnon-6-enamide (apoenyme activated by Fe2+, pH 7.5, 22°C) [Lu 2011]; 0.0045 mM for (2R,3R,4S,5R,E)-3,4,5-trihydroxy-N-[2-(mesityloxy)ethyl]-2-methoxy-8,8-dimethylnon-6-enamide (apoenyme activated by Fe2+, pH 7.5, 22°C) [Lu 2011]; 0.0055 mM for (2R,3R,4S,5R,E)-N-[3-(furan-2-yl)-3-phenylpropyl]-3,4,5-trihydroxy-2-methoxy-8,8-dimethylnon-6-enamide (apoenyme activated by Fe2+, pH 7.5, 22°C) [Lu 2011]; 0.006 mM for (2R,3R,4S,5R,E)-N-[3-(furan-2-yl)-3-phenylpropyl]-3,4,5-trihydroxy-2-methoxy-8,8-dimethylnon-6-enamide (apoenyme activated by Co2+, pH 7.5, 22°C) [Lu 2011]; 0.0067 mM for (2R,3R,4S,5R,E)-N-[3-(4-fluorophenyl)-3-(furan-2-yl)propyl]-3,4,5-trihydroxy-2-methoxy-8,8-dimethylnon-6-enamide (apoenyme activated by Fe2+, pH 7.5, 22°C) [Lu 2011]; 0.0069 mM for (2R,3R,4S,5R,E)-3,4,5-trihydroxy-N-[2-(mesityloxy)ethyl]-2-methoxy-8,8-dimethylnon-6-enamide (apoenyme activated by Mn2+, pH 7.5, 22°C) [Lu 2011]; 0.0079 mM for (2R,3R,4S,5R,E)-3,4,5-trihydroxy-N-[2-(mesityloxy)ethyl]-2-methoxy-8,8-dimethylnon-6-enamide (apoenyme activated by Co2+, pH 7.5, 22°C) [Lu 2011]; 0.0081 mM for (2R,3R,4S,5R,E)-N-[3-(4-fluorophenyl)-3-(furan-2-yl)propyl]-3,4,5-trihydroxy-2-methoxy-8,8-dimethylnon-6-enamide (apoenyme activated by Co2+, pH 7.5, 22°C) [Lu 2011]; 0.011 mM for (2R,3R,4S,5R,E)-N-[3-(furan-2-yl)-3-phenylpropyl]-3,4,5-trihydroxy-2-methoxy-8,8-dimethylnon-6-enamide (apoenyme activated by Mn2+, pH 7.5, 22°C) [Lu 2011]; 0.011 mM for (2R,3R,4S,5R,E)-N-(2,3-dihydro-1H-inden-2-yl)-3,4,5-trihydroxy-2-methoxy-8,8-dimethylnon-6-enamide (apoenyme activated by Mn2+, pH 7.5, 22°C) [Lu 2011]
IC50 in Mycobacterium tuberculosis: 0.012 mM for (2R,3R,4S,5R,E)-N-[3-(4-fluorophenyl)-3-(furan-2-yl)propyl]-3,4,5-trihydroxy-2-methoxy-8,8-dimethylnon-6-enamide (apoenyme activated by Mn2+, pH 7.5, 22°C) [Lu 2011]; 0.014 mM for (2R,3R,4S,5R,E)-N-(2-amino-2-oxoethyl)-3,4,5-trihydroxy-2-methoxy-8,8-dimethylnon-6-enamide (apoenyme activated by Fe2+, pH 7.5, 22°C) [Lu 2011]; 0.018 mM for (2R,3R,4S,5R,E)-N-(2,3-dihydro-1H-inden-2-yl)-3,4,5-trihydroxy-2-methoxy-8,8-dimethylnon-6-enamide (apoenyme activated by Fe2+, pH 7.5, 22°C) [Lu 2011]; 0.021 mM for (2R,3R,4S,5R,E)-N-(2-amino-2-oxoethyl)-3,4,5-trihydroxy-2-methoxy-8,8-dimethylnon-6-enamide (apoenyme activated by Co2+, pH 7.5, 22°C) [Lu 2011]; 0.026 mM for (2R,3R,4S,5R,E)-N-[3-(furan-2-yl)-3-phenylpropyl]-3,4,5-trihydroxy-2-methoxy-8,8-dimethylnon-6-enamide (apoenyme activated by Ni2+, pH 7.5, 22°C) [Lu 2011]; 0.031 mM for (2R,3R,4S,5R,E)-N-(2,3-dihydro-1H-inden-2-yl)-3,4,5-trihydroxy-2-methoxy-8,8-dimethylnon-6-enamide (apoenyme activated by Co2+, pH 7.5, 22°C) [Lu 2011]; 0.033 mM for (2R,3R,4S,5R,E)-3,4,5-trihydroxy-N-[2-(mesityloxy)ethyl]-2-methoxy-8,8-dimethylnon-6-enamide (apoenyme activated by Ni2+, pH 7.5, 22°C) [Lu 2011]; 0.039 mM for (2R,3R,4S,5R,E)-N-[3-(furan-2-yl)-3-phenylpropyl]-3,4,5-trihydroxy-2-methoxy-8,8-dimethylnon-6-enamide (apoenyme activated by Co2+, pH 7.5, 22°C) [Lu 2011]; 0.045 mM for (2R,3R,4S,5R,E)-3,4,5-trihydroxy-N-[(1-isobutyrylpiperidin-3-yl)-methyl]-2-methoxy-8,8-dimethylnon-6-enamide (apoenyme activated by Co2+, pH 7.5, 22°C) [Lu 2011]; 0.049 mM for (2R,3R,4S,5R,E)-N-(2-amino-2-oxoethyl)-3,4,5-trihydroxy-2-methoxy-8,8-dimethylnon-6-enamide (apoenyme activated by Mn2+, pH 7.5, 22°C) [Lu 2011]; 0.05 mM for (2R,3R,4S,5R,E)-N-(2-amino-2-oxoethyl)-3,4,5-trihydroxy-2-methoxy-8,8-dimethylnon-6-enamide (apoenyme activated by Co2+, pH 7.5, 22°C) [Lu 2011]; 0.052 mM for (2R,3R,4S,5R,E)-N-[3-(4-fluorophenyl)-3-(furan-2-yl)propyl]-3,4,5-trihydroxy-2-methoxy-8,8-dimethylnon-6-enamide (apoenyme activated by Co2+, pH 7.5, 22°C) [Lu 2011]; 0.061 mM for (2R,3R,4S,5R,E)-N-[3-(furan-2-yl)-3-phenylpropyl]-3,4,5-trihydroxy-2-methoxy-8,8-dimethylnon-6-enamide (apoenyme activated by Fe2+, pH 7.5, 22°C) [Lu 2011]; 0.067 mM for (2R,3R,4S,5R,E)-3,4,5-trihydroxy-N-[(1-isobutyrylpiperidin-3-yl)-methyl]-2-methoxy-8,8-dimethylnon-6-enamide (apoenyme activated by Fe2+, pH 7.5, 22°C) [Lu 2011]; 0.068 mM for (2R,3R,4S,5R,E)-N-[3-(4-fluorophenyl)-3-(furan-2-yl)propyl]-3,4,5-trihydroxy-2-methoxy-8,8-dimethylnon-6-enamide (apoenyme activated by Fe2+, pH 7.5, 22°C) [Lu 2011]
IC50 in Mycobacterium tuberculosis: 0.068 mM for (2R,3R,4S,5R,E)-3,4,5-trihydroxy-N-[(1-isobutyrylpiperidin-3-yl)-methyl]-2-methoxy-8,8-dimethylnon-6-enamide (apoenyme activated by Mn2+, pH 7.5, 22°C) [Lu 2011]; 0.075 mM for (2R,3R,4S,5R,E)-3,4,5-trihydroxy-N-[2-(mesityloxy)ethyl]-2-methoxy-8,8-dimethylnon-6-enamide (apoenyme activated by Co2+, pH 7.5, 22°C) [Lu 2011]; 0.08 mM for (2R,3R,4S,5R,E)-N-[3-(4-fluorophenyl)-3-(furan-2-yl)propyl]-3,4,5-trihydroxy-2-methoxy-8,8-dimethylnon-6-enamide (apoenyme activated by Ni2+, pH 7.5, 22°C) [Lu 2011]; 0.088 mM for (2R,3R,4S,5R,E)-N-[[1-(cyclopropanecarbonyl)piperidin-3-yl]methyl]-3,4,5-trihydroxy-2-methoxy-8,8-dimethylnon-6-enamide (apoenyme activated by Co2+, pH 7.5, 22°C) [Lu 2011]; 0.11 mM for (2R,3R,4S,5R,E)-N-[[1-(cyclopropanecarbonyl)piperidin-3-yl]methyl]-3,4,5-trihydroxy-2-methoxy-8,8-dimethylnon-6-enamide (apoenyme activated by Fe2+, pH 7.5, 22°C) [Lu 2011]; 0.114 mM for (2R,3R,4S,5R,E)-N-(2-amino-2-oxoethyl)-3,4,5-trihydroxy-2-methoxy-8,8-dimethylnon-6-enamide (apoenyme activated by Ni2+, pH 7.5, 22°C) [Lu 2011]; 0.12 mM for (2R,3R,4S,5R,E)-N-(2-amino-2-oxoethyl)-3,4,5-trihydroxy-2-methoxy-8,8-dimethylnon-6-enamide (apoenyme activated by Ni2+, pH 7.5, 22°C) [Lu 2011]; 0.14 mM for (2R,3R,4S,5R,E)-N-(2,3-dihydro-1H-inden-2-yl)-3,4,5-trihydroxy-2-methoxy-8,8-dimethylnon-6-enamide (apoenyme activated by Ni2+, pH 7.5, 22°C) [Lu 2011]; 0.141 mM for (2R,3R,4S,5R,E)-3,4,5-trihydroxy-N-[(1-isobutyrylpiperidin-3-yl)-methyl]-2-methoxy-8,8-dimethylnon-6-enamide (apoenyme activated by Ni2+, pH 7.5, 22°C) [Lu 2011]; 0.15 mM for (2R,3R,4S,5R,E)-N-[3-(furan-2-yl)-3-phenylpropyl]-3,4,5-trihydroxy-2-methoxy-8,8-dimethylnon-6-enamide (apoenyme activated by Ni2+, pH 7.5, 22°C) [Lu 2011]; 0.179 mM for (2R,3R,4S,5R,E)-3,4,5-trihydroxy-N-[(1-isobutyrylpiperidin-3-yl)-methyl]-2-methoxy-8,8-dimethylnon-6-enamide (apoenyme activated by Fe2+, pH 7.5, 22°C) [Lu 2011]; 0.187 mM for (2R,3R,4S,5R,E)-N-[[1-(cyclopropanecarbonyl)piperidin-3-yl]methyl]-3,4,5-trihydroxy-2-methoxy-8,8-dimethylnon-6-enamide (apoenyme activated by Mn2+, pH 7.5, 22°C) [Lu 2011]; 0.201 mM for (2R,3R,4S,5R,E)-N-(2,3-dihydro-1H-inden-2-yl)-3,4,5-trihydroxy-2-methoxy-8,8-dimethylnon-6-enamide (apoenyme activated by Fe2+, pH 7.5, 22°C) [Lu 2011]
KM in Mycobacterium tuberculosis: 0.011 mM for L-methionine-4-methylcoumarin-7-amide (recombinant isozyme MetAP1a in presence of Ni2+) [Lu 2010a]; 0.082 mM for L-methionine-4-methylcoumarin-7-amide (recombinant isozyme MetAP1a in presence of Co2+) [Lu 2010a]; 0.161 mM for L-methionine-4-methylcoumarin-7-amide (recombinant isozyme MetAP1a in presence of Fe2+) [Lu 2010a]; 0.17 mM for L-methionine-4-methylcoumarin-7-amide (recombinant isozyme MetAP1a in presence of Mn2+) [Lu 2010a]; 0.018 mM for Met-Ala-Ser (pH 7.5, 37°C, isozyme MetAP1a) [Zhang 2009]; 0.058 mM for Met-Gly-Met-Met (pH 7.5, 37°C, isozyme MetAP1c) [Zhang 2009]; 0.328 mM for Met-Gly-Met-Met (pH 7.5, 37°C, isozyme MetAP1a) [Zhang 2009]; 0.394 mM for Met-Ala-Ser (pH 7.5, 37°C, isozyme MetAP1c) [Zhang 2009]; metal binding kinetics, overview [Lu 2010b]; 1.36 mM for Met-Ala-Ser (pH 7.5, 30°C) [Kanudia 2011]; 2.85 mM for Met-Gly-Met-Met (pH 7.5, 30°C) [Kanudia 2011]; 3.3 mM for Met-Ala-Ser (pH 7.5, 30°C) [Kanudia 2011]; 0.154 mM for L-Met 4-nitroanilide (presence of Ni2+, pH 8.0, 22°C) [Narayanan 2012]; 0.193 mM for L-Met 4-nitroanilide (presence of Co2+, pH 8.0, 22°C) [Narayanan 2012]; 0.466 mM for L-Met 4-nitroanilide (presence of Ni2+, pH 8.0, 22°C) [Narayanan 2012]; 0.52 mM for L-Met 4-nitroanilide (presence of Co2+, pH 8.0, 22°C) [Narayanan 2012]; 0.94 mM for L-Met 4-nitroanilide (mutant C105V, pH 7.5, 30°C) [Reddi 2016]; 0.98 mM for L-Met 4-nitroanilide (wild-type, pH 7.5, 30°C) [Reddi 2016]; 2.47 mM for L-Met 4-nitroanilide (mutant C105T, pH 7.5, 30°C) [Reddi 2016]; 2.77 mM for L-Met 4-nitroanilide (mutant C105S, pH 7.5, 30°C) [Reddi 2016]
kcat in Mycobacterium tuberculosis: 0.014 s-1 for L-methionine-4-methylcoumarin-7-amide (recombinant isozyme MetAP1a in presence of Fe2+) [Lu 2010a]; 0.045 s-1 for L-methionine-4-methylcoumarin-7-amide (recombinant isozyme MetAP1a in presence of Ni2+) [Lu 2010a]; 0.07 s-1 for L-methionine-4-methylcoumarin-7-amide (recombinant isozyme MetAP1a in presence of Mn2+) [Lu 2010a]; 0.36 s-1 for L-methionine-4-methylcoumarin-7-amide (recombinant isozyme MetAP1a in presence of Co2+) [Lu 2010a]; 11.5 s-1 for Met-Gly-Met-Met (pH 7.5, 37°C, isozyme MetAP1a) [Zhang 2009]; 19.8 s-1 for Met-Ala-Ser (pH 7.5, 37°C, isozyme MetAP1a, with Co2+) [Zhang 2009]; 39.4 s-1 for Met-Gly-Met-Met (pH 7.5, 37°C, isozyme MetAP1c) [Zhang 2009]; 74.3 s-1 for Met-Ala-Ser (pH 7.5, 37°C, isozyme MetAP1c, with Co2+) [Zhang 2009]; 9.63 s-1 for Met-Gly-Met-Met (calculated with 29.5 kDa as molecular mass, pH 7.5, 30°C) [Kanudia 2011]; 11.7 s-1 for Met-Ala-Ser (calculated with 29.5 kDa as molecular mass, pH 7.5, 30°C) [Kanudia 2011]; 1516 s-1 for Met-Ala-Ser (calculated with 33.1 kDa as molecular mass, pH 7.5, 30°C) [Kanudia 2011]; 0.078 s-1 for L-Met 4-nitroanilide (presence of Co2+, pH 8.0, 22°C) [Narayanan 2012]; 0.08 s-1 for L-Met 4-nitroanilide (presence of Co2+, pH 8.0, 22°C) [Narayanan 2012]; 0.08 s-1 for L-Met 4-nitroanilide (presence of Ni2+, pH 8.0, 22°C) [Narayanan 2012]; 0.133 s-1 for L-Met 4-nitroanilide (presence of Ni2+, pH 8.0, 22°C) [Narayanan 2012]; 1.59 s-1 for L-Met 4-nitroanilide (mutant C105V, pH 7.5, 30°C) [Reddi 2016]; 2.36 s-1 for L-Met 4-nitroanilide (mutant C105S, pH 7.5, 30°C) [Reddi 2016]; 6.3 s-1 for L-Met 4-nitroanilide (mutant C105T, pH 7.5, 30°C) [Reddi 2016]; 10.58 s-1 for L-Met 4-nitroanilide (wild-type, pH 7.5, 30°C) [Reddi 2016]
kcat/KM in Mycobacterium tuberculosis: 0.41 mM-1 s-1 for L-methionine-4-methylcoumarin-7-amide (recombinant isozyme MetAP1a in presence of Mn2+) [Lu 2010a]; 0.87 mM-1 s-1 for L-methionine-4-methylcoumarin-7-amide (recombinant isozyme MetAP1a in presence of Fe2+) [Lu 2010a]; 4.39 mM-1 s-1 for L-methionine-4-methylcoumarin-7-amide (recombinant isozyme MetAP1a in presence of Co2+) [Lu 2010a]; 40.91 mM-1 s-1 for L-methionine-4-methylcoumarin-7-amide (recombinant isozyme MetAP1a in presence of Ni2+) [Lu 2010a]; 3.32 mM-1 s-1 for Met-Ala-Ser (pH 7.5, 30°C) [Kanudia 2011]; 3.47 mM-1 s-1 for Met-Gly-Met-Met (pH 7.5, 30°C) [Kanudia 2011]; 1156 mM-1 s-1 for Met-Ala-Ser (pH 7.5, 30°C) [Kanudia 2011]; 153 mM-1 s-1 for L-Met 4-nitroanilide (presence of Co2+, pH 8.0, 22°C) [Narayanan 2012]; 171 mM-1 s-1 for L-Met 4-nitroanilide (presence of Ni2+, pH 8.0, 22°C) [Narayanan 2012]; 404 mM-1 s-1 for L-Met 4-nitroanilide (presence of Co2+, pH 8.0, 22°C) [Narayanan 2012]; 867 mM-1 s-1 for L-Met 4-nitroanilide (presence of Ni2+, pH 8.0, 22°C) [Narayanan 2012]; 0.85 mM-1 s-1 for L-Met 4-nitroanilide (mutant C105S, pH 7.5, 30°C) [Reddi 2016]; 1.69 mM-1 s-1 for L-Met 4-nitroanilide (mutant C105V, pH 7.5, 30°C) [Reddi 2016]; 2.54 mM-1 s-1 for L-Met 4-nitroanilide (mutant C105T, pH 7.5, 30°C) [Reddi 2016]; 10.79 mM-1 s-1 for L-Met 4-nitroanilide (wild-type, pH 7.5, 30°C) [Reddi 2016]
Function in Mycobacterium tuberculosis: physiological function (MetAP is essential for bacterial survival) [Lu 2010a]
Source tissue in Mycobacterium tuberculosis: the two MetAP isozymes, MtMetAP1a and MtMetAP1c, are expressed at different levels in growing and stationary phases [Lu 2010a]
Variants in Mycobacterium tuberculosis: D117A (lining the perimeter of the active site, no activity) [Kanudia 2011]; D131A (no activity) [Kanudia 2011]; DELTA 2-10 (30% activity with 10fold amount of enzyme in the assay relative to wild type) [Kanudia 2011]; DELTA 2-15 (30% activity with 10fold amount of enzyme in the assay relative to wild type) [Kanudia 2011]; DELTA 2-20 (no activity) [Kanudia 2011]; DELTA 2-30 (no activity) [Kanudia 2011]; DELTA 2-40 (no activity) [Kanudia 2011]; E219V (predicted active site residue, no activity) [Kanudia 2011]; E238A (predicted active site residue, no activity) [Kanudia 2011]; H114A (predicted active site residue, no activity) [Kanudia 2011]; H193A (predicted active site residue, no activity) [Kanudia 2011]; H212A (predicted active site residue, no activity) [Kanudia 2011]; H88A (predicted active site residue, no activity) [Kanudia 2011]; P19A (65% activity relative to wild type) [Kanudia 2011]; P19G (35% activity relative to wild type) [Kanudia 2011]; V18A (30% activity relative to wild type) [Kanudia 2011]; V18A/P19A (no activity) [Kanudia 2011]; V18G (no activity) [Kanudia 2011]; V18G/P19G (no activity) [Kanudia 2011]; W236L (no activity) [Kanudia 2011]; W255L (no activity) [Kanudia 2011]; C105S (contratry to wild-type, no inhibition by cysteien-modifying compounds N-ethylmaleimide, 5,5'-dithiobis(2-nitrobenzoic acid) and 2-hydroxyethyl disulfide) [Reddi 2014]; C105S (about 50% loss of activiy) [Narayanan 2012]; D142A (almost complete loss of activity) [Narayanan 2012]; T94C (slight enhancement of activity) [Narayanan 2012]; C105L (inactive) [Reddi 2016]; C105S (10fold decrease in kcat/Km value compared to wild-type) [Reddi 2016]; C105T (4old decrease in kcat/Km value compared to wild-type) [Reddi 2016]; C105V (6fold decrease in kcat/Km value compared to wild-type) [Reddi 2016]
Subunits in Mycobacterium tuberculosis: enzyme interacts with the ribosome by a complex between a PxxP motif on the protein and an SH3 domain on the ribosome, crystallization data [Addlagatta 2005b]; differing active site structures of isozymes MetAP1a and MetAP1c [Lu 2010a]; x * 28812, isozyme MetAP1a, mass spectrometry, x * 32516, isozyme MetAP1c, mass spectrometry [Zhang 2009]; monomer (1 * 31000, about, recombinant detagged enzyme, sequence calculation and gel filtration) [Lu 2010b]; x * 37300, SDS-PAGE [Kanudia 2011]; x * 39100, SDS-PAGE [Kanudia 2011]; x * 34000, SDS-PAGE, recombinant protein [Narayanan 2012]; x * 37000, SDS-PAGE, recombinant protein [Narayanan 2012]
Molecular weight in Mycobacterium tuberculosis: 28812 Da (x * 28812, isozyme MetAP1a, mass spectrometry, x * 32516, isozyme MetAP1c, mass spectrometry) [Zhang 2009]; 32516 Da (x * 28812, isozyme MetAP1a, mass spectrometry, x * 32516, isozyme MetAP1c, mass spectrometry) [Zhang 2009]; 31000 Da (about, recombinant detagged enzyme, gel filtration) [Lu 2010b]; 37300 Da (x * 37300, SDS-PAGE) [Kanudia 2011]; 39100 Da (x * 39100, SDS-PAGE) [Kanudia 2011]; 34000 Da (x * 34000, SDS-PAGE, recombinant protein) [Narayanan 2012]; 37000 Da (x * 37000, SDS-PAGE, recombinant protein) [Narayanan 2012]
pH optimum in Mycobacterium tuberculosis: 7.5 (assay at) [Zhang 2009, Lu 2010b]; 8 [Narayanan 2012]
Temperature optimum in Mycobacterium tuberculosis: 37 °C (isozyme MetAP1c) [Zhang 2009]; 55 °C (isozyme MetAP1a) [Zhang 2009]; 37 °C (assay at) [Lu 2010b]; 30-37 °C [Kanudia 2011]; 37 °C [Narayanan 2012]; 55 °C [Narayanan 2012]
Temperature range in Mycobacterium tuberculosis: 65 °C (no activity above) [Narayanan 2012]
Thermal stability in Mycobacterium tuberculosis: 55 °C (10 min, inactivation of isozyme MetAP1c, while isozyme MetAP1a retains 50% activity) [Zhang 2009]; 50 °C (85% activity after 10 min at 50°C, Tm: 53,6°C (determination by CD spectroscopy)) [Kanudia 2011]; 3.3 degrees C increase in melting temperature for methionine bound protein compared to its norleucine homolog [Reddi 2016]
Crystal structure in Mycobacterium tuberculosis: both apo- and methionine-bound forms [Addlagatta 2005b]; purified recombinant isozyme MetAP1c in complex with inhibitors 3-[(4-fluorobenzyl)sulfanyl]-4H-1,2,4-triazole and 5-[(2,4-dichlorobenzyl)sulfanyl]-4H-1,2,4-triazol-3-amine, hanging drop vapor diffusion method at room temperature, mxing of 10 mg/ml protein with 2 mM metal in 50 mM Tris, pH 8.0, and 150 mM NaCl, and inhibitor in a molar ratio of 5:1 or 10:1 of inhibitor to enzyme, with an equal volume of reservoir solution containing 100 mM Bis-Tris, pH 5.5, 1.4 M NH4SO4, and 15% glycerol for 3-[(4-fluorobenzyl)sulfanyl]-4H-1,2,4-triazole, and 100 mM Bis-Tris, pH 5.5, 1.3 M NH4SO4, and 15% glycerol for 5-[(2,4-dichlorobenzyl)sulfanyl]-4H-1,2,4-triazol-3-amine, X-ray diffraction structure determination and analysis at 1.4-1.88 A resolution, molecular replacement [Lu 2010b]; hanging-drop vapor-diffusion method [Lu 2011]; wild-type enzyme crystals are soaked with N-ethylmaleimide, 2-hydroxyethyl disulfide, and methyl homocysteine disulfide. Crystal structure determined in the presence of cobalt chloride shows electron density for the mercaptoethanol covalently linked to Cys105. However, in the absence of cobalt chloride, the whole 2-hydroxyethyl disulfide molecule is observed in the S1 pocket without any covalent modification. Metal ions in the active site assist in the covalent modification of Cys105 by orienting the reagents appropriately for a successful reaction [Reddi 2014]; presence of a unique C-H to S hydrogen bond between the enzyme and its N-terminal-methionine polypeptide substrate, which allows specific interaction between apparent apolar interfaces, imposing a strict substrate recognition specificity and efficient catalysis [Reddi 2016]
Cloning in Mycobacterium tuberculosis: expression of the His-tagged isozyme MetAP1a as apoenzyme [Lu 2010a]; genes Rv0734 and Rv2861c, expression of the His-tagged isozymes in Escherichia coli [Zhang 2009]; gene mapB or Rv2861c, recombinant expression of isozyme MetAP1c in enzyme-deficient Escherichia coli cells. Plasmid-expressed MtMetAP1c complements the essential function of MetAP in Escherichia coli and supports the cell growth [Lu 2010b]; expressed in Escherichia coli BL21(DE3) [Kanudia 2011]; expressed in Escherichia coli [Lu 2011]; expression in Escherichia coli [Narayanan 2012, Reddi 2016]
Purification in Mycobacterium tuberculosis: recombinant His-tagged isozyme MetAP1a in apoenzyme form [Lu 2010a]; recombinant His-tagged isozymes from Escherichia coli, the tag is cleaved off by thrombin [Zhang 2009]; recombinant isozyme MetAP1c to homogeneity as apoenzyme [Lu 2010b]; immobilized metal ion affinity chromatography (Ni2+) [Kanudia 2011]; as apoenzyme which can be activated by Co2+, Mn2+, Ni2+, Fe2+ [Lu 2011]
Application in Mycobacterium tuberculosis: drug development (the MetAP isozymes are potential targets to develop antitubercular therapeutics) [Lu 2010a]
Names used in Mycobacterium tuberculosis: methionine aminopeptidase [Bingel-Erlenmeyer 2008, Chai 2009a, Lu 2010a, Zhang 2009, Lu 2010b]; MetAP [Chai 2009a, Lu 2010a, Zhang 2009, Lu 2010b]; MetAP1a [Lu 2010a, Zhang 2009, John 2016]; methionine aminopeptidase type 1a [Lu 2010a, Kanudia 2011, Lu 2011]; MetAP belongs to the family of dinuclear metallohydrolases [Lu 2010a]; MetAP1c [Zhang 2009, Reddi 2014, John 2016]; MetAP is one of the dinuclear metallohydrolases [Lu 2010b]; methionine aminopeptidase type 1c [Kanudia 2011, Lu 2011]; methionine aminopeptidase 2 [Reddi 2014]; MAP-2 [Narayanan 2012]; MAP11 [Narayanan 2012]; mAPA [Narayanan 2012]; MapB [Narayanan 2012]

References:
[Addlagatta 2005b] Addlagatta, A.; Quillin, M.L.; Omotoso, O.; Liu, J.O.; Matthews, B.W. Identification of an SH3-binding motif in a new class of methionine aminopeptidases from Mycobacterium tuberculosis suggests a mode of interaction with the ribosome (2005), Biochemistry, 44, 7166-7174.
[Bingel-Erlenmeyer 2008] Bingel-Erlenmeyer, R.; Kohler, R.; Kramer, G.; Sandikci, A.; Antolic, S.; Maier, T.; Schaffitzel, C.; Wiedmann, B.; Bukau, B.; Ban, N. A peptide deformylase-ribosome complex reveals mechanism of nascent chain processing (2008), Nature, 452, 108-111.
[Chai 2009a] Chai, S.C.; Lu, J.P.; Ye, Q.Z. Determination of binding affinity of metal cofactor to the active site of methionine aminopeptidase based on quantitation of functional enzyme (2009), Anal. Biochem., 395, 263-264.
[Lu 2010a] Lu, J.P.; Ye, Q.Z. Expression and characterization of Mycobacterium tuberculosis methionine aminopeptidase type 1a (2010), Bioorg. Med. Chem. Lett., 20, 2776-2779.
[Zhang 2009] Zhang, X.; Chen, S.; Hu, Z.; Zhang, L.; Wang, H. Expression and characterization of two functional methionine aminopeptidases from Mycobacterium tuberculosis H37Rv (2009), Curr. Microbiol., 59, 520-525.
[Lu 2010b] Lu, J.P.; Chai, S.C.; Ye, Q.Z. Catalysis and inhibition of Mycobacterium tuberculosis methionine aminopeptidase (2010), J. Med. Chem., 53, 1329-1337.
[Kanudia 2011] Kanudia, P.; Mittal, M.; Kumaran, S.; Chakraborti, P. Amino-terminal extension present in the methionine aminopeptidase type 1c of Mycobacterium tuberculosis is indispensible for its activity (2011), BMC Biochem., 12, 35.
[Lu 2011] Lu, J.P.; Yuan, X.H.; Yuan, H.; Wang, W.L.; Wan, B.; Franzblau, S.G.; Ye, Q.Z. Inhibition of Mycobacterium tuberculosis methionine aminopeptidases by bengamide derivatives (2011), ChemMedChem, 6, 1041-1048.
[Reddi 2014] Reddi, R.; Arya, T.; Kishor, C.; Gumpena, R.; Ganji, R.J.; Bhukya, S.; Addlagatta, A. Selective targeting of the conserved active site cysteine of Mycobacterium tuberculosis methionine aminopeptidase with electrophilic reagents (2014), FEBS J., 281, 4240-4248.
[Narayanan 2012] Narayanan, S.S.; Nampoothiri, K.M. Biochemical characterization of recombinant methionine aminopeptidases (MAPs) from Mycobacterium tuberculosis H37Rv (2012), Mol. Cell. Biochem., 365, 191-202.
[Reddi 2016] Reddi, R.; Singarapu, K.K.; Pal, D.; Addlagatta, A. The unique functional role of the C-HS hydrogen bond in the substrate specificity and enzyme catalysis of type 1 methionine aminopeptidase (2016), Mol. Biosyst., 12, 2408-2416 .
[John 2016] John, S.; Aniemeke, E.; Ha, N.; Chong, C.; Gu, P.; Zhou, J.; Zhang, Y.; Graviss, E.; Liu, J.; Olaleye, O. Characterization of 2-hydroxy-1-naphthaldehyde isonicotinoyl hydrazone as a novel inhibitor of methionine aminopeptidases from Mycobacterium tuberculosis (2016), Tuberculosis, 101, S73-S77 .